1,2-Bis(4-hydroxyphenyl)-2-propanol <=> 4,4'-Dihydroxy-alpha-methylstilbene + H2O
KEGG reaction R06885

Equation:
1,2-Bis(4-hydroxyphenyl)-2-propanol <=> 4,4'-Dihydroxy-alpha-methylstilbene + H2O

Compounds:
- H2O (C00001, H2O)
- 1,2-Bis(4-hydroxyphenyl)-2-propanol (C13629, C15H16O3)
- 4,4'-Dihydroxy-alpha-methylstilbene (C13632, C15H14O2)

Substrate-product pairs:
- 1,2-Bis(4-hydroxyphenyl)-2-propanol / 4,4'-Dihydroxy-alpha-methylstilbene (RC01694)

Pathways:
- Bisphenol degradation (map00363)
- Metabolic pathways (map01100)
- Microbial metabolism in diverse environments (map01120)

Enzymes:
- (EC 4.2.1.-)

Comment:
- 1,2-bis(4-hydroxyphenyl)-2-proponol reductase
